A compound

## Properties
* Formula: C56H78N2O16
* Exact mass: 1034.5351
* Mol weight: 1035.22

Name of this compound: Doxacurium
KEGG compound C07549

## Cross-references
* PubChem: 9752
* ChEBI: 4706
* NIKKAJI: J282.922C
